RBM10 (RNA binding motif protein 10)
Signalling relations curated in SPIKE. Organism: Homo sapiens.

Upstream: ATM regulates (effect not stated) RBM10 by phosphorylation [Matsuoka 2007, PMID 17525332]
Interacts with: APPBP2 (IP) [PMID 16713569]; SF3A2 [PMID 17332742]; ATP5MC2 (IP) [PMID 16713569]; SNU13 (IP) [PMID 16169070, 16713569]; NHLH1 (IP) [PMID 16713569]; RPL3 (IP) [PMID 16713569]; RPS28 (IP) [PMID 16713569]; RPS27A (IP) [PMID 16713569]; RPS26 (IP) [PMID 16713569]; RPS3 (IP) [PMID 16713569]; ACOX3 (IP) [PMID 16713569]; PTBP2 (IP) [PMID 16189514, 16713569]; UBQLN4 (IP) [PMID 16713569]; EMX2 (IP) [PMID 16713569]; ELAVL2 (IP) [PMID 16713569]; CSNK2A1 (IP) [PMID 16713569]; CTDNEP1 (IP) [PMID 16713569]; PLAA (IP) [PMID 16713569]; EMX1 (IP) [PMID 16713569]; ATN1 (IP) [PMID 16713569]; SSB (IP) [PMID 16713569]; ATP6V0C (IP) [PMID 16713569]; WBP11 (IP) [PMID 16713569]; KRR1 (IP) [PMID 16713569]; BNC2 (IP) [PMID 16713569]
Interacts with: ARF1 (IP) [PMID 16713569]; RPL14 (IP) [PMID 16713569]; GPSM2 (IP) [PMID 16713569]; ARF5 (IP) [PMID 16713569]; ELAC2 (IP) [PMID 16713569]; SGTB (IP) [PMID 16713569]; CCNE1 (IP) [PMID 16713569]